Ingenuity pathway analysis (IPA) displaying regulatory relationships among highly expressed (green) and lower (red) placental transcripts in less muscular women as compared with women with high arm muscle area
Immune Response Gene Profiles in the Term Placenta Depend Upon Maternal Muscle Mass. P. F. O’Tierney, et al. Reprod Sci. 2012 Oct;19(10):1041-1056. PMC4052206, F6

Ingenuity pathway analysis (IPA) displaying regulatory relationships among highly expressed (green) and lower (red) placental transcripts in less muscular women as compared with women with high arm muscle area. Symbol shapes denote the type of protein encoded by the transcript. Uncolored symbols represent transcripts relevant to the pathway but not differentially expressed according to microarray analysis.

Automatic matches of the figure's words to Homo sapiens gene names (unchecked): PSMB9, PSMB8, HLA-DRB1, IRF1, CIITA, GBP6, SP100, RELA, IFNG, LST1, CD40, ICOS, SOD2, C1QA, C1QB
